Grid2ip (MGI:MGI:2176213)
Organism: Mus musculus
Type: Gene Ontology causal activity model

Annotated activities:
- Grid2ip acts causally upstream of or within G protein-coupled glutamate receptor signaling pathway [author statement supported by traceable reference: PMID 11826110]
- Grid2ip acts causally upstream of or within actin cytoskeleton organization [author statement supported by traceable reference: PMID 11826110]
- Grid2ip acts causally upstream of or within long-term synaptic depression [mutant phenotype: PMID 18509461]
- Grid2ip has protein binding; input Pfn2 [physical interaction: PMID 11826110]
- Grid2ip has protein binding; input Src [physical interaction: PMID 11826110]
- Grid2ip has protein binding; input Pfn1 [physical interaction: PMID 11826110]
- Grid2ip has protein binding; input Grid2 [physical interaction: PMID 11826110, PMID 16168524]
Other statements:
- Grid2ip (located in dendritic spine) [direct assay: PMID 16168524]
- Grid2ip (located in synapse) [direct assay: PMID 11826110]
- Grid2ip (located in synapse) [direct assay: PMID 16168524]